PaaR regulon
Psychroflexus torquis ATCC 700755, RegPrecise 3

Biological process: Phenylacetic acid degradation
Effector: Phenylacetyl-CoA
Regulator family: TetR
Regulator locus tag: P700755_04188
Regulog: PaaR - Flavobacteria
Regulator type: Transcription factor
Regulation mode: repressor
Size: 14 genes in 1 operons
Method: comparative genomics reconstruction; positions are relative to the first gene's start codon

Regulated operons:
- paaE-paaA-paaB-paaC-paaD-paaG-P700755_04138-paaH-paaY-paaJ-P700755_04118-P700755_04113-paaZ-paaF. Site: TAAACTAACAATCGTTAG at -41 (score 5.4). Genes: paaE (P700755_04168): Probable phenylacetic acid degradation NADH oxidoreductase paaE (EC 1.-.-.; paaA (P700755_04163): Phenylacetate-CoA oxygenase, PaaA subunit; paaB (P700755_04158): Phenylacetate-CoA oxygenase, PaaB subunit; paaC (P700755_04153): Phenylacetate-CoA oxygenase, PaaC subunit; paaD (P700755_04148): Phenylacetate-CoA oxygenase, PaaD subunit; paaG (P700755_04143): Enoyl-CoA hydratase (EC 4.2.1.17); P700755_04138: hypothetical protein; paaH (P700755_04133): 3-hydroxybutyryl-CoA dehydrogenase (EC 1.1.1.157); paaY (P700755_04128): thioesterase superfamily protein; paaJ (P700755_04123): Beta-ketoadipyl CoA thiolase (EC 2.3.1.-); P700755_04118: hypothetical protein; P700755_04113: acetyl-CoA acetyltransferase; paaZ (P700755_04108): Aldehyde dehydrogenase (EC 1.2.1.3), PaaZ; paaF (P700755_04103): Enoyl-CoA hydratase (EC 4.2.1.17).
